IER2: innate immunity interactions
Curated in InnateDB. Organism: Homo sapiens.

- IER2 interacts with ELAVL1 (physical association; IER2 rna). anti bait coimmunoprecipitation, epithelial cell, cervical cancer cell line, PMID 19322201
- IER2 interacts with POLR2F (transcriptional regulation; IER2 dna). chromatin immunoprecipitation assay, lymphocyte, Burkitt lymphoma cell line, PMID 23994473